Histidine
Danio rerio, Comparative Toxicogenomics Database, MeSH D006639

Effects on cell and tissue processes:
- [4-bromo-2-(4-chlorophenyl)-5-(trifluoromethyl)-1H-pyrrole-3-carbonitrile affects amino acid biosynthetic process] which affects the abundance of Histidine, in Embryo, Nonmammalian (PMID 33027873)
- [azo rubin S affects amino acid metabolic process] which results in increased abundance of Histidine, in Embryo, Nonmammalian (PMID 35146542)
- [prothioconazole affects regulation of cellular amino acid metabolic process] which results in decreased abundance of Histidine, in Embryo, Nonmammalian (PMID 31574395)
